EC 1.3.99.6: 3-oxo-5beta-steroid 4-dehydrogenase (BRENDA)
Reaction: a 3-oxo-5beta-steroid + acceptor = a 3-oxo-DELTA4-steroid + reduced acceptor
Class: Oxidoreductases > Acting on the CH-CH group of donors > With unknown physiological acceptors
Synonyms: 3-keto-DELTA4-steroid-5beta-reductase, 3-oxo-5beta-steroid DELTA4-dehydrogenase, 3-oxo-DELTA4-steroid-5beta-reductase, 5beta-reductase, AKR1D1, Aldo-keto reductase family 1 member D1, Delta(4)-3-ketosteroid 5-beta-reductase, DELTA-3-ketosteroid-5beta-reductase, DELTA4-3-ketosteroid-5beta-reductase, DELTA4-3-oxosteroid 5beta-reductase, DELTA4-5beta-DH, steroid 5beta reductase, steroid 5beta-reductase, steroid DELTA-5beta-dehydrogenase, testosterone 5beta-reductase
KEGG pathways: Steroid hormone biosynthesis
MetaCyc pathways: digitoxigenin biosynthesis

Protein:
- Clostridium paraputrificum, [Clostridium] innocuum, Pseudomonas sp., Comamonas testosteroni, Rattus norvegicus, Homo sapiens [Stokes 1985, Gao 1998, Aries 1971, Davidson 1966, Zhu 1996, Ando 1999, Sheenan 2005]
- gene SRD5B1, enzyme AKR1D1, healthy persons and 3 different patients with neonatal onset cholestatic liver disease and normal gamma-glutamyl transpeptidase activity; Homo sapiens [Lemonde 2003]

Natural substrates and products:
- enzyme is essential in bile acids formation, analysis of bile acid contents in urine and plasma from healthy persons and 3 different patients with neonatal onset cholestatic liver disease, physiolgical role of the enzyme, overview; Homo sapiens [Lemonde 2003]
- enzyme is involved in bile acid biosynthesis; Rattus norvegicus [Ando 1999]
- inducible by 3-oxo-5beta-cholan-24-oic acid; Clostridium paraputrificum [Aries 1971]
- inducible by testosterone and progesterone; Pseudomonas sp. [Gao 1998]

Substrates and products:
- no activity with: NAD+, NADP+, FMN and FAD; Clostridium paraputrificum [Aries 1971]
- 17beta-hydroxy-5beta-androstan-3-one + menaphthone -> testosterone + reduced acceptor (acceptor: 1,2-naphthoquinone, 1,4-naphthoquinone, 1,4-benzoquinone, menadione or coenzyme Q10); Comamonas testosteroni [Davidson 1966]
- 17beta-hydroxy-5beta-androstan-3-one + menaphthone -> testosterone + reduced acceptor (acceptor: phenazine methosulfate); Clostridium paraputrificum [Aries 1971]
- 21-hydroxy-5beta-pregnan-3,20-dione + acceptor -> 21-hydroxy-pregn-4-en-3,20-dione + reduced acceptor (acceptor: 1,2-naphthoquinone, 1,4-naphthoquinone, 1,4-benzoquinone, menadione or coenzyme Q10); Comamonas testosteroni [Davidson 1966]
- 3,12-dioxo-5beta-cholan-24-oic acid + menaphthone -> 3,12-dioxo-4-cholen-24-oic acid + reduced menaphthone; Clostridium paraputrificum [Aries 1971]
- 3,12-dioxo-5beta-cholan-24-oic acid + phenazine methosulfate -> 3,12-dioxo-4-cholen-24-oic acid + reduced phenazine methosulphate; Clostridium paraputrificum [Aries 1971]
- 3,12-dioxo-5beta-cholan-24-oic acid methyl ester + menaphthone -> 3,12-dioxo-4-cholen-24 oic acid methyl ester + reduced menaphthone; Clostridium paraputrificum [Aries 1971]
- 3,12-dioxo-5beta-cholan-24-oic acid methyl ester + phenazine methosulfate -> 3,12-dioxo-4-cholen-24 oic acid methyl ester + reduced phenazine methosulfate; Clostridium paraputrificum [Aries 1971]
- 3-oxo-5beta-24-cholan-oic acid + phenazine methosulfate -> 3-oxo-4-cholen-24-oic acid + reduced phenazine methosulfate; Clostridium paraputrificum [Aries 1971]
- 3-oxo-5beta-cholan-24-oic acid + menaphthone -> 3-oxo-4-cholen-24-oic acid + reduced menaphthone; Clostridium paraputrificum [Aries 1971]
- 4-pregnen-3,20-dione + NADH -> 5beta-pregnan-3,20-dione + NAD+; Clostridium paraputrificum [Stokes 1985]
- 4-pregnen-3,20-dione + NADH -> 5beta-pregnan-3,20-dione + NAD+ (i.e. progesterone); [Clostridium] innocuum [Stokes 1985]
- 5beta-androst-3,17-dione + acceptor -> androst-1,4-dien-3,17-dione + reduced acceptor (acceptor: 1,2-naphthoquinone, 1,4-naphthoquinone, 1,4-benzoquinone, menadione or coenzyme Q10); Comamonas testosteroni [Davidson 1966]
- 5beta-androstan-3,17-dione + acceptor -> 4-androsten-3,17-dione + reduced acceptor (acceptor: 1,2-naphthoquinone, 1,4-naphthoquinone, 1,4-benzoquinone, menadione or coenzyme Q10); Comamonas testosteroni [Davidson 1966]
- 5beta-androstan-3,17-dione + acceptor -> 4-androsten-3,17-dione + reduced acceptor (acceptor: nitroblue tetrazolium); Pseudomonas sp. [Gao 1998]
- 5beta-androstan-3,17-dione + acceptor -> 4-androsten-3,17-dione + reduced acceptor (acceptor: phenazine methosulfate); Clostridium paraputrificum [Aries 1971]
- 5beta-androstane-3,17-dione + acceptor -> androst-4-en-3,17-dione + reduced acceptor (acceptor: 1,2-naphthoquinone, 1,4-naphthoquinone, 1,4-benzoquinone, menadione or coenzyme Q10); Comamonas testosteroni [Davidson 1966]
- 5beta-pregnan-3,20-dione + menaphthone -> 4-pregnen-3,20-dione + reduced menaphthone; Clostridium paraputrificum [Aries 1971]
- 5beta-pregnan-3,20-dione + phenazine methosulfate -> 4-pregnen-3,20-dione + reduced menazine methosulfate; Clostridium paraputrificum [Aries 1971]
- progesterone + NADPH + H+ -> 5beta-pregnane-3,20-dione + NADP+; Homo sapiens [Sheenan 2005]
- testosterone + NADH -> 17beta-hydroxy-5beta-androstan-3-one + NAD+; [Clostridium] innocuum [Stokes 1985]

Cofactors:
- NADH (required); [Clostridium] innocuum, Clostridium paraputrificum [Stokes 1985]

Activators (+):
- FMNH2 (slightly stimulatory in combination with NADH); [Clostridium] innocuum, Clostridium paraputrificum [Stokes 1985]

Inhibitors (-):
- Ca2+ (10 mM); Clostridium paraputrificum [Aries 1971]
- Cu2+ (10 mM); Clostridium paraputrificum [Aries 1971]
- formaldehyde (30 mM); Clostridium paraputrificum [Aries 1971]
- iodoacetate (50 mM, partial); Clostridium paraputrificum [Aries 1971]
- Merthiolate (1.0 mM); Clostridium paraputrificum [Aries 1971]

KM:
- 0.042 mM for 4-pregnen-3,20-dione; [Clostridium] innocuum [Stokes 1985]

Specific activity:
- 6.5 µmol/min/mg; Comamonas testosteroni [Davidson 1966]

Localisation:
- cytosol; Rattus norvegicus [Zhu 1996]

Source tissue:
- amnion (lowest expression); Homo sapiens [Sheenan 2005]
- blood (from patients late in pregnancy, before term labour, during term labour and within the first 24 h postpartum); Homo sapiens [Sheenan 2005]
- chorion; Homo sapiens [Sheenan 2005]
- liver; Homo sapiens [Lemonde 2003]
- liver (of alcohol-fed animals); Rattus norvegicus [Zhu 1996]
- myometrium (relative expression decreases significantly in association with labour by about 10fold); Homo sapiens [Sheenan 2005]
- pancreas (mRNA is expressed in hepatocyte-like cells of rats treated with copper depletion regimen but not in the normal pancreas of rat fed a normal diet); Rattus norvegicus [Ando 1999]
- placenta (most highly expressed, relative expression decreases significantly in association with labour by about 2fold); Homo sapiens [Sheenan 2005]

Variants:
- in patient BH naturally occurs a frame shift due to a base deletion, 511delT, resulting in a premature stop codon in exon 5, patient shows giant cell hepatitis and prominent extramedullary haemopoiesis; Homo sapiens [Lemonde 2003]
- L106F (naturally occurring mutation of C385T in patient RM, homozygous, patient shows giant cell hepatitis and prominent extramedullary haemopoiesis); Homo sapiens [Lemonde 2003]
- P198L (naturally occurring mutation of C662T in patient MS, homozygous, patient shows giant cell hepatitis); Homo sapiens [Lemonde 2003]

Subunits:
- x * 37000, SDS-PAGE; Rattus norvegicus [Zhu 1996]

Molecular weight:
- 32000 Da (gel filtration); Comamonas testosteroni [Davidson 1966]
- 37000 Da (x * 37000, SDS-PAGE); Rattus norvegicus [Zhu 1996]
- 80000 Da (gel filtration); [Clostridium] innocuum [Stokes 1985]

pH optimum:
- 5; [Clostridium] innocuum [Stokes 1985]
- 7-8; Clostridium paraputrificum [Aries 1971]
- 8.5-10.5 (pH 8.5: about 40% of maximal activity, pH 10.5: about 20% of maximal activity); Pseudomonas sp. [Gao 1998]
- 9 (above pH 9.0, the rate of DELTA4-5beta-dehydrogenase reaction increases with pH to the limit where accurate measurement can be made, pH 9.0); Comamonas testosteroni [Davidson 1966]

pH range:
- 9.5; Pseudomonas sp. [Gao 1998]

Temperature optimum:
- 37 °C; Pseudomonas sp. [Gao 1998]

Temperature range:
- 31-43 °C (31°C: about 70% of maximal activity, 43°C: about 60% of maximal activity); Pseudomonas sp. [Gao 1998]

Thermal stability:
- 58 °C (half-life: 10 min); Clostridium paraputrificum [Aries 1971]

Stability:
- glycerol stabilizes; Comamonas testosteroni [Davidson 1966]
- phenazine methosulfate stabilizes; Comamonas testosteroni [Davidson 1966]

Storage:
- -70°C, 20% glycerol, 1 week, less than 30% loss of activity; [Clostridium] innocuum [Stokes 1985]
- 4°C, in neutral buffer, 20% glycerol, about 50% loss of activity after 1 month; Comamonas testosteroni [Davidson 1966]

Oxidation stability:
- oxygen-sensitive; [Clostridium] innocuum, Clostridium paraputrificum [Stokes 1985]

Cloning:
- expression in Escherichia coli; Rattus norvegicus [Zhu 1996]
- gene SRD5B1, DNA sequence determination and analysis from healthy persons and 3 different patients with neonatal onset cholestatic liver disease and normal gamma-glutamyl transpeptidase activity, parents and siblings; Homo sapiens [Lemonde 2003]

Application:
- analysis (determination of the concentration of chenodeoxycholic acid by an enzyme kit consisting of 3alpha-hydroxysteroid dehydrogenase, 3-keto-5beta-steroid-DELTA4-dehydrogenase, NAD+, nitroblue tetrazolium, diaphorase and some other reagents); Pseudomonas sp. [Gao 1998]

Names used:
- AKR1D1; Homo sapiens [Lemonde 2003]
- DELTA4-3-oxosteroid 5beta-reductase; Homo sapiens [Lemonde 2003]
- steroid 5beta-reductase; Homo sapiens [Sheenan 2005]

References:
[Stokes 1985] Stokes, N.A.; Hylemon, P.B. Characterization of DELTA4-3-ketosteroid-5beta-reductase and 3beta-hydroxysteroid dehydrogenase in cell extracts of Clostridium innocuum (1985), Biochim. Biophys. Acta, 836, 255-261.
[Gao 1998] Gao, X.; Liu, J.; Li, G. Purification and properties of 3alpha-hydroxysteroid dehydrogenase and 3-keto-5beta-steroid-DELTA4-dehydrogenase (1998), Ann. N. Y. Acad. Sci., 864, 383-392.
[Aries 1971] Aries, V.C.; Goddard, P.; Hill, M.J. Degradation of steroids by intestinal bacteria. III. 3-Oxo-5beta-steroid DELTA1-dehydrogenase and 3-oxo-5beta-steroid DELTA4-dehydrogenase (1971), Biochim. Biophys. Acta, 248, 482-488.
[Davidson 1966] Davidson, S.J.; Talalay, P. Purification and mechanism of action of a steroid delta-4-5-beta-dehydrogenase (1966), J. Biol. Chem., 241, 906-915.
[Zhu 1996] Zhu, Y.; Fillienwarth, M.J.; Crabb, D.; Lumeng, L.; Lin, R.C. Identification of the 37-kd rat liver protein that forms an acetaldehyde adduct in vivo as DELTA4-3-ketosteroid 5beta-reductase (1996), Hepatology, 23, 115-122.
[Ando 1999] Ando, Y.; Ide, H.; Kosai, S.; Kamimura, R.; Maeda, Y.; Higashi, S.; Setoguchi, T. Expression of cholesterol 7alpha-hydroxylase and DELTA4-3-ketosteroid 5beta-reductase genes in rat pancreatic hepatocyte-like cells (1999), J. Lipid Res., 40, 1793-1798.
[Lemonde 2003] Lemonde, H.A.; Custard, E.J.; Bouquet, J.; Duran, M.; Overmars, H.; Scambler, P.J.; Clayton, P.T. Mutations in SRD5B1 (AKR1D1), the gene encoding DELTA4-3-oxosteroid 5beta-reductase, in hepatitis and liver failure in infancy (2003), Gut, 52, 1494-1499.
[Sheenan 2005] Sheenan, P.M.; Rice, G.E.; Moses, E.K.; Brennecke, S.P. 5beta-Dihydroprogesterone and steroid 5beta-reductase decrease in association with human parturition at term (2005), Mol. Hum. Reprod., 11, 495-501.